Reaction: L-proline (MNXM114) = Pro-Pro (MNXM1371899) + H2O (WATER)
Not balanced or not checked.
Compounds:
- L-proline (MNXM114; chebi:60039), C5H9NO2, charge 0, SMILES O=C([O-])[C@@H]1CCC[NH2+]1
- Pro-Pro (MNXM1371899; sabiorkM:26345), C10H16N2O3, charge 0, SMILES O=C(O)C1CCCN1C(=O)C1CCCN1
- H2O (WATER; mnx:WATER), H2O, charge 0, SMILES [H]O[H]

The same reaction in each source database:
- SABIO-RK: H2O + Pro-Pro = Proline

Names: Xaa-Pro dipeptidase
EC numbers: 3.4.13.9 (Xaa-Pro dipeptidase)
Source identifiers: SABIO-RK 12813
MetaNetX MNXR131516
